Reaction: octanoyl-CoA:L-carnitine O-octanoyltransferase
KEGG reaction R03779

[Equation]
Octanoyl-CoA + L-Carnitine <=> CoA + L-Octanoylcarnitine

[Compounds]
CoA (C00010, C21H36N7O16P3S)
L-Carnitine (C00318, C7H15NO3)
Octanoyl-CoA (C01944, C29H50N7O17P3S)
L-Octanoylcarnitine (C02838, C15H29NO4)

[Substrate-product pairs]
CoA / Octanoyl-CoA (RC00004)
L-Carnitine / L-Octanoylcarnitine (RC00037)

[Enzymes]
carnitine O-octanoyltransferase (EC 2.3.1.137)

[Cross-references]
RHEA: 17180
